# Endothal-disodium
KEGG compound C18724

Properties:
  Formula: C8H8O5. 2Na
  Exact mass: 230.0167
  Mol weight: 230.13

Classification:
  Pesticides > Pesticides > Herbicides > Others

Cross-references:
  CAS: 129-67-9
  PubChem: 124489398
